MNXR194780: molybdenum cofactor cytidylyltransferase

Reaction: GTP (MNXM1103553) + MocA-M1-M2 (MNXM1137197) = Enzyme-ligand complex (MNXM162296)
Not balanced or not checked.
Compounds:
- GTP (MNXM1103553; chebi:37565), C10H12N5O14P3, charge -4, SMILES NC1=NC2=C(N=CN2[C@@H]2O[C@H](COP(=O)([O-])OP(=O)([O-])OP(=O)([O-])[O-])[C@@H](O)[C@H]2O)C(=O)N1
- MocA-M1-M2 (MNXM1137197; sabiorkM:31437)
- Enzyme-ligand complex (MNXM162296; sabiorkM:29030)
EC numbers: 2.7.7.76 (molybdenum cofactor cytidylyltransferase)

The same reaction in each source database:
- SABIO-RK 15320: GTP + MocA-M1-M2 = Enzyme-ligand complex
